MNXR197672: UDP-glucose:anthocyanin 3'-O-beta-D-glucosyltransferase

Reaction: UDP (MNXM1102128) + Albireodelphin (MNXM1368868) + H(+) (MNXM1) = Delphinidin 3-glucoside 5-caffoyl-glucoside (MNXM1363759) + UDP-alpha-D-glucose (MNXM1364019)
Mass and charge balanced.
EC numbers: 2.4.1.-; 2.4.1.238 (delphinidin 3,5-di-O-glucoside 3'-O-glucosyltransferase)

The same reaction in each source database:
- ModelSEED rxn07713 (UDP-glucose:anthocyanin 3'-O-beta-D-glucosyltransferase; R07923): UDP-glucose + Delphinidin 3-glucoside 5-caffoyl-glucoside = UDP + Albireodelphin
- ModelSEED rxn24711 (RXN-8234.c): delphinidin 3-O-glucosyl-5-O-caffeoylglucoside + UDP-GLUCOSE = UDP + delphinidin 3-O-glucosyl-5-O-caffeoylglucoside-3'-O-glucoside
- ModelSEED rxn37350 (RXN-8234.c.metaexp.CPD-12575): UDP-glucose + delphinidin 3-O-glucosyl-5-O-caffeoylglucoside = UDP + delphinidin 3-O-glucosyl-5-O-caffeoylglucoside-3'-O-glucoside
